Acetanilides
Rattus norvegicus, Comparative Toxicogenomics Database, MeSH D000083

Interactions in context:
- CES1 protein results in increased hydrolysis of Acetanilides (PMID 8611161)
